Type: protein
Organism: Homo sapiens

Curated causal relations that act on it:
DGC (complex: DTNB, DMD, LAMA2, NOS1, CAV3, SGCG, SNTA1, SNTB2, SNTB1, DAG1, SGCB, SGCA, SGCD, SNTG1, SNTG2, DTNA) up-regulates the activity of [this protein] by binding.
  Evidence (PMID 11470830; Homo sapiens, brain): In brain, dystroglycan and dystrophin are expressed on neurons and astrocytes, and some muscular dystrophies cause cognitive dysfunction. Our data indicate that dystroglycan is a physiological ligand for neurexins and that neurexins' tightly regulated interaction could mediate cell adhesion between brain cells. these results suggest that α- and β-neurexins represent ligands for dystroglycan via interactions of their LNS domains, analogous to interaction of the LNS-domain in laminin, agrin, and perlecan with dystroglycan.

NLGN1 (Neuroligin-1) up-regulates the activity of [this protein] by binding.
  Evidence (PMID 18923512; Homo sapiens, neuron; brain): Pre- and postsynaptic plasma membranes are always precisely aligned, and are separated by a synaptic cleft of ~20 nm. The cleft contains an undefined proteinaceous material in the middle, and is presumably bridged by synaptic cell-adhesion molecules such as Nrxns and Nlgns that align the pre- and postsynaptic elements and mediate trans-synaptic signaling. Nlgns bind to both alpha- and beta-Nrxns with nanomolar affinities; binding involves the sixth LNS-domain of alpha-Nrxns which corresponds to the only LNS-domain of beta-Nrxns52. The binding affinities differ characteristically between various pairs of Nlgns and Nrxns, and are controlled by alternative splicing of both Nrxns and Nlgns (Figure 1c)

NLGN2 (Neuroligin-2) up-regulates the activity of [this protein] by binding.
  Evidence (PMID 18923512; Homo sapiens, neuron; brain): Pre- and postsynaptic plasma membranes are always precisely aligned, and are separated by a synaptic cleft of ~20 nm. The cleft contains an undefined proteinaceous material in the middle, and is presumably bridged by synaptic cell-adhesion molecules such as Nrxns and Nlgns that align the pre- and postsynaptic elements and mediate trans-synaptic signaling. Nlgns bind to both alpha- and beta-Nrxns with nanomolar affinities; binding involves the sixth LNS-domain of alpha-Nrxns which corresponds to the only LNS-domain of beta-Nrxns52. The binding affinities differ characteristically between various pairs of Nlgns and Nrxns, and are controlled by alternative splicing of both Nrxns and Nlgns (Figure 1c)

NLGN3 (Neuroligin-3) up-regulates the activity of [this protein] by binding.
  Evidence (PMID 18923512; Homo sapiens, neuron; brain): Pre- and postsynaptic plasma membranes are always precisely aligned, and are separated by a synaptic cleft of ~20 nm. The cleft contains an undefined proteinaceous material in the middle, and is presumably bridged by synaptic cell-adhesion molecules such as Nrxns and Nlgns that align the pre- and postsynaptic elements and mediate trans-synaptic signaling. Nlgns bind to both alpha- and beta-Nrxns with nanomolar affinities; binding involves the sixth LNS-domain of alpha-Nrxns which corresponds to the only LNS-domain of beta-Nrxns52. The binding affinities differ characteristically between various pairs of Nlgns and Nrxns, and are controlled by alternative splicing of both Nrxns and Nlgns (Figure 1c)

NLGN4X (Neuroligin-4, X-linked) up-regulates the activity of [this protein] by binding.
  Evidence (PMID 18923512; Homo sapiens, neuron; brain): Pre- and postsynaptic plasma membranes are always precisely aligned, and are separated by a synaptic cleft of ~20 nm. The cleft contains an undefined proteinaceous material in the middle, and is presumably bridged by synaptic cell-adhesion molecules such as Nrxns and Nlgns that align the pre- and postsynaptic elements and mediate trans-synaptic signaling. Nlgns bind to both alpha- and beta-Nrxns with nanomolar affinities; binding involves the sixth LNS-domain of alpha-Nrxns which corresponds to the only LNS-domain of beta-Nrxns52. The binding affinities differ characteristically between various pairs of Nlgns and Nrxns, and are controlled by alternative splicing of both Nrxns and Nlgns (Figure 1c)

NLGN4Y (Neuroligin-4, Y-linked) up-regulates the activity of [this protein] by binding.
  Evidence (PMID 18923512; Homo sapiens, neuron; brain): Pre- and postsynaptic plasma membranes are always precisely aligned, and are separated by a synaptic cleft of ~20 nm. The cleft contains an undefined proteinaceous material in the middle, and is presumably bridged by synaptic cell-adhesion molecules such as Nrxns and Nlgns that align the pre- and postsynaptic elements and mediate trans-synaptic signaling. Nlgns bind to both alpha- and beta-Nrxns with nanomolar affinities; binding involves the sixth LNS-domain of alpha-Nrxns which corresponds to the only LNS-domain of beta-Nrxns52. The binding affinities differ characteristically between various pairs of Nlgns and Nrxns, and are controlled by alternative splicing of both Nrxns and Nlgns (Figure 1c)

Regulated entity: NRXN2
Identifier: Q9P2S2
Protein name: Neurexin-2